# Igsf5-Magi1-Nphs1 complex
Organism: Rattus norvegicus
Source: CORUM 5.0

Subunits:
Igsf5
Magi1
Nphs1